# Polynoxylin (INN)
KEGG drug D07067

## Properties
- Formula: (C4H8N2O3)n

## Efficacy
- Antiseptic

## Classification
- Anatomical Therapeutic Chemical (ATC) classification > A ALIMENTARY TRACT AND METABOLISM > A01 STOMATOLOGICAL PREPARATIONS > A01A STOMATOLOGICAL PREPARATIONS > A01AB Antiinfectives and antiseptics for local oral treatment > A01AB05 Polynoxylin
- Anatomical Therapeutic Chemical (ATC) classification > D DERMATOLOGICALS > D01 ANTIFUNGALS FOR DERMATOLOGICAL USE > D01A ANTIFUNGALS FOR TOPICAL USE > D01AE Other antifungals for topical use > D01AE05 Polynoxylin

## Comment
- ATC code: A01AB05 D01AE05

## Cross-references
- CAS: 9011-05-6
- PubChem: 51091409
- NIKKAJI: J203.582K
